Candidate Homo sapiens genes, from OCR of the figure and alias matching: SIK2, BDNF, ATF3, TXNIP

Caption: Distinct signaling pathways of synaptic and extrasynaptic NMDAR in neuron fate. (A) Synaptic NMDAR activity regulates gene expression to promote neuronal survivial. Synaptic NMDAR activity down-regulates the expression of pro-death genes by inhibiting forkhead box protein O (FOXO) activity though PI3K-Akt pathway. Synaptic current can also activate CaMKIV and upregulate a battery of pro-survival genes by activation of cAMP response element binding protein (CREB). (B) Extrasynaptic NMDAR signal has opposing effect on gene expression to induce neuronal death. Extrasynaptic NMDAR activity blocks CREB-dependent pro-survival gene expression. FOXOs are also targets of extrasynaptic NMDAR activity to activate expression of pro-death genes.
Paper: NMDA receptor signaling: death or survival?. Tong LUO, et al. Front Biol. ;6(6):468-476. PMC3491906, F1
Pathway figure: Distinct signaling pathways of synaptic and extrasynaptic NMDAR in neuron fate
